Organism: Homo sapiens
Type: enzyme
EC: 1.2.4.-
Location: Mitochondrion (Potential)
General function: Involved in oxoglutarate dehydrogenase (succinyl-transferring) activity
Specific function: The 2-oxoglutarate dehydrogenase complex catalyzes the overall conversion of 2-oxoglutarate to succinyl-CoA and CO(2). It contains multiple copies of three enzymatic components: 2-oxoglutarate dehydrogenase (E1), dihydrolipoamide succinyltransferase (E2) and lipoamide dehydrogenase (E3) (By similarity).
Domains: Transket_pyr (PF02779), E1_dh (PF00676)

Reactions:
Oxoglutaric acid + [dihydrolipoyllysine-residue succinyltransferase] lipoyllysine = [dihydrolipoyllysine-residue succinyltransferase] S-succinyldihydrolipoyllysine + CO(2) (experimental data)

Pathways:
2-aminoadipic 2-oxoadipic aciduria (SMP00719); Glutaric Aciduria Type I (SMP00186); Hyperlysinemia I, Familial (SMP00527); Hyperlysinemia II or Saccharopinuria (SMP00528); Lysine degradation (map00310); Pyridoxine dependency with seizures (SMP00571); Saccharopinuria/Hyperlysinemia II (SMP00239)

Associated metabolites:
Thiamine pyrophosphate; Oxoglutaric acid

Gene Ontology:
Biological process: glycolysis; tricarboxylic acid cycle
Cellular component: mitochondrion
Function: catalytic activity; thiamin pyrophosphate binding; oxoglutarate dehydrogenase (succinyl-transferring) activity; binding; vitamin binding; oxidoreductase activity, acting on the aldehyde or oxo group of donors, disulfide as acceptor; oxidoreductase activity; oxidoreductase activity, acting on the aldehyde or oxo group of donors
Molecular function: thiamine pyrophosphate binding; oxoglutarate dehydrogenase (succinyl-transferring) activity
Process: alcohol metabolic process; glycolysis; metabolic process; glucose catabolic process; small molecule metabolic process; monosaccharide metabolic process; hexose metabolic process; glucose metabolic process

References:
PMID 15489334, PMID 15164054, PMID 17974005, PMID 10997877

Protein: Probable 2-oxoglutarate dehydrogenase E1 component DHKTD1, mitochondrial (gene DHTKD1, UniProt Q96HY7, HMDBP09099, locus 10p14); also called Dehydrogenase E1 and transketolase domain-containing protein 1